Mycoplasma genitalium G37: enzymatic reactions outside pathways, EC 6.1

Source: MgenCyc

Reactions:
- L-alanine [c] + ATP [c] => AMP [c] + diphosphate [c] (EC 6.1.1.7; MG471_Aminoacylation)
   enzyme: alanyl-tRNA (MG471) aminoacylation, encoded by alanyl-tRNA synthetase (MG_292); located in c
- ATP [c] + L-Isoleucine [c] => AMP [c] + diphosphate [c] (EC 6.1.1.5; MG472_Aminoacylation)
   enzyme: isoleucyl-tRNA (MG472) aminoacylation, encoded by isoleucyl-tRNA synthetase (MG_345); located in c
- ATP [c] + L-Serine [c] => AMP [c] + diphosphate [c] (EC 6.1.1.11; MG475_Aminoacylation)
   enzyme: seryl-tRNA (MG475) aminoacylation, encoded by seryl-tRNA synthetase (MG_005); located in c
- ATP [c] + L-Threonine [c] => AMP [c] + diphosphate [c] (EC 6.1.1.3; MG479_Aminoacylation)
   enzyme: threonyl-tRNA (MG479) aminoacylation, encoded by threonyl-tRNA synthetase (MG_375); located in c
- ATP [c] + L-Cysteine [c] => AMP [c] + diphosphate [c] (EC 6.1.1.16; MG483_Aminoacylation)
   enzyme: cysteinyl-tRNA (MG483) aminoacylation, encoded by cysteinyl-tRNA synthetase (MG_253); located in c
- ATP [c] + L-Proline [c] => AMP [c] + diphosphate [c] (EC 6.1.1.15; MG484_Aminoacylation)
   enzyme: prolyl-tRNA (MG484) aminoacylation, encoded by prolyl-tRNA synthetase (MG_283); located in c
- ATP [c] + L-Methionine [c] => AMP [c] + diphosphate [c] (EC 6.1.1.10; MG485_Aminoacylation)
   enzyme: methionyl-tRNA (MG485) aminoacylation, encoded by methionyl-tRNA synthetase (MG_021); located in c
- ATP [c] + L-Isoleucine [c] => AMP [c] + diphosphate [c] (EC 6.1.1.5; MG486_Aminoacylation)
   enzyme: isoleucyl-tRNA (MG486) aminoacylation, encoded by isoleucyl-tRNA synthetase (MG_345); located in c
- ATP [c] + L-Serine [c] => AMP [c] + diphosphate [c] (EC 6.1.1.11; MG487_Aminoacylation)
   enzyme: seryl-tRNA (MG487) aminoacylation, encoded by seryl-tRNA synthetase (MG_005); located in c
- L-Aspartate [c] + ATP [c] => AMP [c] + diphosphate [c] (EC 6.1.1.12; MG489_Aminoacylation)
   enzyme: aspartyl-tRNA (MG489) aminoacylation, encoded by aspartyl-tRNA synthetase (MG_036); located in c
- ATP [c] + L-phenylalanine [c] => AMP [c] + diphosphate [c] (EC 6.1.1.20; MG490_Aminoacylation)
   enzyme: phenylalanyl-tRNA (MG490) aminoacylation, encoded by phenylalanyl-tRNA synthetase, alpha subunit (MG_194) + phenylalanyl-tRNA synthetase, beta subunit (MG_195); located in c
- L-Arginine [c] + ATP [c] => AMP [c] + diphosphate [c] (EC 6.1.1.19; MG492_Aminoacylation)
   enzyme: arginyl-tRNA (MG492) aminoacylation, encoded by arginyl-tRNA synthetase (MG_378); located in c
- ATP [c] + glycine [c] => AMP [c] + diphosphate [c] (EC 6.1.1.14; MG493_Aminoacylation)
   enzyme: glycyl-tRNA (MG493) aminoacylation, encoded by glycyl-tRNA synthetase (MG_251); located in c
- L-Arginine [c] + ATP [c] => AMP [c] + diphosphate [c] (EC 6.1.1.19; MG495_Aminoacylation)
   enzyme: arginyl-tRNA (MG495) aminoacylation, encoded by arginyl-tRNA synthetase (MG_378); located in c
- ATP [c] + L-tryptophan [c] => AMP [c] + diphosphate [c] (EC 6.1.1.2; MG496_Aminoacylation)
   enzyme: tryptophanyl-tRNA (MG496) aminoacylation, encoded by tryptophanyl-tRNA synthetase (MG_126); located in c
- L-Arginine [c] + ATP [c] => AMP [c] + diphosphate [c] (EC 6.1.1.19; MG497_Aminoacylation)
   enzyme: arginyl-tRNA (MG497) aminoacylation, encoded by arginyl-tRNA synthetase (MG_378); located in c
- ATP [c] + glycine [c] => AMP [c] + diphosphate [c] (EC 6.1.1.14; MG499_Aminoacylation)
   enzyme: glycyl-tRNA (MG499) aminoacylation, encoded by glycyl-tRNA synthetase (MG_251); located in c
- ATP [c] + L-Leucine [c] => AMP [c] + diphosphate [c] (EC 6.1.1.4; MG500_Aminoacylation)
   enzyme: leucyl-tRNA (MG500) aminoacylation, encoded by leucyl-tRNA synthetase (MG_266); located in c
- ATP [c] + L-Lysine [c] => AMP [c] + diphosphate [c] (EC 6.1.1.6; MG501_Aminoacylation)
   enzyme: lysyl-tRNA (MG501) aminoacylation, encoded by lysyl-tRNA synthetase (MG_136); located in c
- ATP [c] + L-Glutamate [c] => AMP [c] + diphosphate [c] (EC 6.1.1.24; MG502_Aminoacylation)
   enzyme: glutamy-tRNA (MG502) aminoacylation, encoded by glutamyl-tRNA synthetase (MG_462); located in c
- ATP [c] + L-tyrosine [c] => AMP [c] + diphosphate [c] (EC 6.1.1.1; MG503_Aminoacylation)
   enzyme: tyrosyl-tRNA (MG503) aminoacylation, encoded by tyrosyl-tRNA synthetase (MG_455); located in c
- ATP [c] + L-tryptophan [c] => AMP [c] + diphosphate [c] (EC 6.1.1.2; MG504_Aminoacylation)
   enzyme: tryptophanyl-tRNA (MG504) aminoacylation, encoded by tryptophanyl-tRNA synthetase (MG_126); located in c
- ATP [c] + L-Serine [c] => AMP [c] + diphosphate [c] (EC 6.1.1.11; MG506_Aminoacylation)
   enzyme: seryl-tRNA (MG506) aminoacylation, encoded by seryl-tRNA synthetase (MG_005); located in c
- ATP [c] + L-Serine [c] => AMP [c] + diphosphate [c] (EC 6.1.1.11; MG507_Aminoacylation)
   enzyme: seryl-tRNA (MG507) aminoacylation, encoded by seryl-tRNA synthetase (MG_005); located in c
- ATP [c] + L-Leucine [c] => AMP [c] + diphosphate [c] (EC 6.1.1.4; MG508_Aminoacylation)
   enzyme: leucyl-tRNA (MG508) aminoacylation, encoded by leucyl-tRNA synthetase (MG_266); located in c
- ATP [c] + L-Lysine [c] => AMP [c] + diphosphate [c] (EC 6.1.1.6; MG509_Aminoacylation)
   enzyme: lysyl-tRNA (MG509) aminoacylation, encoded by lysyl-tRNA synthetase (MG_136); located in c
- ATP [c] + L-Threonine [c] => AMP [c] + diphosphate [c] (EC 6.1.1.3; MG510_Aminoacylation)
   enzyme: threonyl-tRNA (MG510) aminoacylation, encoded by threonyl-tRNA synthetase (MG_375); located in c
- ATP [c] + L-Valine [c] => AMP [c] + diphosphate [c] (EC 6.1.1.9; MG511_Aminoacylation)
   enzyme: valyl-tRNA (MG511) aminoacylation, encoded by valyl-tRNA synthetase (MG_334); located in c
- ATP [c] + L-Threonine [c] => AMP [c] + diphosphate [c] (EC 6.1.1.3; MG512_Aminoacylation)
   enzyme: threonyl-tRNA (MG512) aminoacylation, encoded by threonyl-tRNA synthetase (MG_375); located in c
- ATP [c] + L-Glutamate [c] => AMP [c] + diphosphate [c] (EC 6.1.1.17; MG513_Aminoacylation)
   enzyme: glutamyl-tRNA (MG513) aminoacylation, encoded by glutamyl-tRNA synthetase (MG_462); located in c
- L-Asparagine [c] + ATP [c] => AMP [c] + diphosphate [c] (EC 6.1.1.22; MG514_Aminoacylation)
   enzyme: asparaginyl-tRNA (MG514) aminoacylation, encoded by asparaginyl-tRNA synthetase (MG_113); located in c
- ATP [c] + L-Histidine [c] => AMP [c] + diphosphate [c] (EC 6.1.1.21; MG518_Aminoacylation)
   enzyme: histidyl-tRNA (MG518) aminoacylation, encoded by histidyl-tRNA synthetase (MG_035); located in c
- ATP [c] + L-Leucine [c] => AMP [c] + diphosphate [c] (EC 6.1.1.4; MG519_Aminoacylation)
   enzyme: leucyl-tRNA (MG519) aminoacylation, encoded by leucyl-tRNA synthetase (MG_266); located in c
- ATP [c] + L-Leucine [c] => AMP [c] + diphosphate [c] (EC 6.1.1.4; MG520_Aminoacylation)
   enzyme: leucyl-tRNA (MG520) aminoacylation, encoded by leucyl-tRNA synthetase (MG_266); located in c
- L-Arginine [c] + ATP [c] => AMP [c] + diphosphate [c] (EC 6.1.1.19; MG523_Aminoacylation)
   enzyme: arginyl-tRNA (MG523) aminoacylation, encoded by arginyl-tRNA synthetase (MG_378); located in c
- L-alanine [c] + ATP [c] => AMP [c] + diphosphate [c] (EC 6.1.1.7; MG_0004_Aminoacylation)
   enzyme: tmRNA (MG_0004) aminoacylation, encoded by alanyl-tRNA synthetase (MG_292); located in c
